Ligand: Galapagos MAPKAPK5 inhibitor D
Type: synthetic organic

Targets:
1. MAPK activated protein kinase 5 [MAPKAPK5] (inhibitor, inhibition; pIC50 7.4; human)
2. MAPK activated protein kinase 5 [MAPKAPK5] (inhibitor, inhibition; pIC50 7.0-9.0; human)